Reaction: xanthine:NAD+ oxidoreductase
KEGG reaction R02103

[Equation]
Xanthine + NAD+ + H2O <=> Urate + NADH + H+

[Compounds]
  H2O (C00001, H2O)
  NAD+ (C00003, C21H28N7O14P2)
  NADH (C00004, C21H29N7O14P2)
  H+ (C00080, H)
  Urate (C00366, C5H4N4O3)
  Xanthine (C00385, C5H4N4O2)

[Substrate-product pairs]
  NAD+ / NADH (RC00001)
  Urate / Xanthine (RC00143)

[Pathways]
  Purine metabolism (map00230)
  Metabolic pathways (map01100)
  Microbial metabolism in diverse environments (map01120)

[Modules]
  Purine degradation, xanthine => urea (M00546)
  Adenine ribonucleotide degradation, AMP => Urate (M00958)
  Guanine ribonucleotide degradation, GMP => Urate (M00959)

[Enzymes]
  xanthine dehydrogenase (EC 1.17.1.4)

[Orthologs]
  xanthine dehydrogenase molybdenum-binding subunit (ygeS, xdhA, K00087): E. coli xdhA
  xanthine dehydrogenase/oxidase (XDH, K00106): human XDH; Arabidopsis XDH1, XDH2
  xanthine dehydrogenase YagR molybdenum-binding subunit (yagR, K11177): E. coli paoC
  xanthine dehydrogenase YagS FAD-binding subunit (yagS, K11178): E. coli paoB
  xanthine dehydrogenase FAD-binding subunit (ygeT, xdhB, K13479): E. coli xdhB
  xanthine dehydrogenase iron-sulfur-binding subunit (ygeU, xdhC, K13480): E. coli xdhC
  xanthine dehydrogenase small subunit (xdhA, K13481)
  xanthine dehydrogenase large subunit (xdhB, K13482)
  xanthine dehydrogenase YagT iron-sulfur-binding subunit (yagT, K13483): E. coli paoA

[Cross-references]
  RHEA: 16672
